# GLYCOSIDE_HYDROLASE_GENE_FAMILIES_GLYCOSIDE_HYDROLASE_FAMILY_9

Organism: Arabidopsis thaliana
Source: PlantGSEA

Glycoside Hydrolase Gene Families ,Glycoside Hydrolase Family 9

Genes (25):
GH9A1, GH9A3, GH9B10, GH9B16, GH9B11, GH9B8, CEL5, CEL3, GH9B14, GH9B13, CEL2, GH9C1, GH9A4, GH9C3, GH9C2, GH9B6, GH9B12, KOR2, GH9B18, GH9B17, GH9B7, GH9B5, GH9B9, GH9B15, GH9B1

Collection: other
